# CUL2 (cullin 2)

Organism: Homo sapiens
Source: CollecTRI2
Regulator class: candidate transcription cofactor
Content: signed links from curated resources and from text mining of abstracts (ExTRI2); counts in brackets are statements of an increase or a decrease

Activated targets (2):
- ARNT (aryl hydrocarbon receptor nuclear translocator): ExTRI2; PMID 18372249
- VEGFA (vascular endothelial growth factor A): ExTRI2 (3 up, 0 down); PMID 18372249, 9891082

Repressed targets (13):
- TOPBP1 (DNA topoisomerase II binding protein 1): ExTRI2; PMID 20566845
- RHOB (ras homolog family member B): ExTRI2; PMID 25540389
- MYC (MYC proto-oncogene, bHLH transcription factor): ExTRI2; PMID 17786314
- RB1 (RB transcriptional corepressor 1): ExTRI2 (0 up, 2 down); PMID 32742484, 17609271
- BCL2L11 (BCL2 like 11): ExTRI2; PMID 19622774
- APOBEC3A (apolipoprotein B mRNA editing enzyme catalytic subunit 3A): ExTRI2; PMID 29367246
- STAT1 (signal transducer and activator of transcription 1): ExTRI2 (0 up, 2 down); PMID 38005838
- CCL2 (C-C motif chemokine ligand 2): ExTRI2; PMID 38005838
- TP53 (tumor protein p53): ExTRI2; PMID 24453364
- ATR (ATR checkpoint kinase): ExTRI2; PMID 20566845
- HIF1A (hypoxia inducible factor 1 subunit alpha): ExTRI2 (0 up, 3 down); PMID 34655362, 18775313, 17439941, 22537386, 25661653
- SERPINC1 (serpin family C member 1): ExTRI2; PMID 34324733
- SAMHD1 (SAM and HD domain containing deoxynucleoside triphosphate triphosphohydrolase 1): ExTRI2; PMID 32850489

Targets with no sign in the literature, given a positive sign by the database's default rules (11):
- LIG4 (DNA ligase 4): ExTRI2; PMID 21159879
- MAF1 (MAF1 negative regulator of RNA polymerase III): ExTRI2; PMID 31645432
- NPEPPS (aminopeptidase puromycin sensitive): ExTRI2; PMID 34717191
- PRAME (PRAME nuclear receptor transcriptional regulator): ExTRI2; PMID 21822215
- PRAMEF2 (PRAME family member 2): ExTRI2; PMID 34593639
- RB1CC1 (RB1 inducible coiled-coil 1): ExTRI2; PMID 35068326
- SOD1 (superoxide dismutase 1): ExTRI2; PMID 21600182
- VHL (von Hippel-Lindau tumor suppressor): ExTRI2; PMID 28490657
- VIM (vimentin): ExTRI2; PMID 29844124
- ZER1 (zyg-11 related cell cycle regulator): ExTRI2; PMID 36496439
- ZYG11B (zyg-11 family member B, cell cycle regulator): ExTRI2; PMID 36496439
